Relations of Homo sapiens HSD11B1 in HumanCyc, through Pathway Commons
The pairs below are inferred automatically from reactions and complexes. Any citations are for those, not for the pair itself.

HSD11B1 catalyses a step that follows the step catalysed by AKR1C3 [PMID 23685396, 23856005]; HSD17B2 [PMID 23685396, 23856005]; HSD17B3 [PMID 23685396, 23856005].
HSD11B1 catalyses a step that precedes the step catalysed by HSD17B2 [PMID 23685396, 23856005]; SRD5A1 [PMID 23685396, 23856005]; SRD5A2 [PMID 23685396, 23856005].
HSD11B1 controls consumption of 11-oxotestosterone [PMID 23685396]; adrenosterone [PMID 23685396].
HSD11B1 controls production of 11beta-hydroxyandrost-4-ene-3,17-dione [PMID 23685396]; 11beta-hydroxytestosterone [PMID 23685396].